Enzyme: KLK3
Organism: Homo sapiens
Modification: cleavage
Protein name: Prostate-specific antigen

Substrates and sites (the sources may list a subunit or partner of the modifying enzyme):
- IGFBP3: Arg124 [HPRD; PMID 7538844]; Arg159 [HPRD; PMID 7538844]; Arg165 [HPRD; PMID 7538844]
- PTHLH: Pro21 [SIGNOR; PMID 8753751]; Ser22 [SIGNOR; PMID 8753751]